Reaction: adenosine 3',5'-bisphosphate (MNXM1103458) + N-acetyl-serotonin sulfate (MNXM19651) + H(+) (MNXM1) = 3'-phosphoadenylyl sulfate (MNXM1104555) + N-acetylserotonin (MNXM731095)
Mass and charge balanced.
Compounds:
- adenosine 3',5'-bisphosphate (MNXM1103458; chebi:58343), C10H11N5O10P2, charge -4, SMILES NC1=NC=NC2=C1N=CN2[C@@H]1O[C@H](COP(=O)([O-])[O-])[C@@H](OP(=O)([O-])[O-])[C@H]1O
- N-acetyl-serotonin sulfate (MNXM19651; metacycM:CPD-12017), C12H13N2O5S, charge -1, SMILES CC(=O)NCCC1=CNC2=CC=C(OS(=O)(=O)[O-])C=C12
- H(+) (MNXM1; mnx:PROTON), H, charge 1, SMILES [H+]
- 3'-phosphoadenylyl sulfate (MNXM1104555; chebi:58339), C10H11N5O13P2S, charge -4, SMILES NC1=NC=NC2=C1N=CN2[C@@H]1O[C@H](COP(=O)([O-])OS(=O)(=O)[O-])[C@@H](OP(=O)([O-])[O-])[C@H]1O
- N-acetylserotonin (MNXM731095; chebi:17697), C12H14N2O2, charge 0, SMILES CC(=O)NCCC1=CNC2=C1C=C(O)C=C2

The same reaction in each source database:
- MetaCyc: N-acetyl-serotonin + 3'-phosphoadenylyl-sulfate => N-acetyl-serotonin sulfate + adenosine 3',5'-bisphosphate + H+
- ModelSEED: 3-phosphoadenylylsulfate + N-Acetylserotonin = Adenosine 3-5-bisphosphate + H+ + N-acetyl-5-hydroxytryptamine sulfate

Names: N-acetylserotonin sulfotransferase; RXN-11059.c; aryl sulfotransferase
EC numbers: 2.8.2.1 (aryl sulfotransferase)
Source identifiers: MetaCyc RXN-11059, ModelSEED rxn21360
MetaNetX MNXR116675
